Organism: Arabidopsis thaliana
Source: PlantGSEA

Genes (20):
- AT1G15890 (Disease resistance protein (CC-NBS-LRR class) family)
- AT5G17680 (disease resistance protein (TIR-NBS-LRR class))
- AT5G43730 (Disease resistance protein (CC-NBS-LRR class) family)
- AT1G61180 (LRR and NB-ARC domains-containing disease resistance protein)
- AT5G63020 (Disease resistance protein (CC-NBS-LRR class) family)
- SUMM2 (LRR and NB-ARC domains-containing disease resistance protein)
- AT1G51480 (disease resistance protein (CC-NBS-LRR class) family protein)
- RPS5 (Disease resistance protein (CC-NBS-LRR class) family)
- AT1G62630 (Disease resistance protein (CC-NBS-LRR class) family)
- AT4G27220 (NB-ARC domain-containing disease resistance protein)
- AT1G61300 (LRR and NB-ARC domains-containing disease resistance protein)
- AT1G61190 (LRR and NB-ARC domains-containing disease resistance protein)
- AT5G05400 (LRR and NB-ARC domains-containing disease resistance protein)
- AT4G10780 (LRR and NB-ARC domains-containing disease resistance protein)
- AT5G43740 (Disease resistance protein (CC-NBS-LRR class) family)
- AT1G63360 (Disease resistance protein (CC-NBS-LRR class) family)
- AT1G12290 (Disease resistance protein (CC-NBS-LRR class) family)
- AT1G61310 (LRR and NB-ARC domains-containing disease resistance protein)
- RFL1 (RPS5-like 1)
- AT5G47260 (putative disease resistance protein)

Predicted targets of ath-miR472 according to Breakfield et al., Genome Research 2011.

Set: BREAKFIELD_PREDICTED_ATH-MIR472
Predicted targets of ath-miR472 according to Breakfield et al., High-resolution experimental and computational profiling of tissue-specific known and novel miRNAs in Arabidopsis, Genome Research, 2011.
Authors: Liming Lai and Xijin Ge
Collection: miRNA
